What goes up must come down: dynamics of type 1 interferon signaling across the lifespan
What goes up must come down: dynamics of type 1 interferon signaling across the lifespan. Lucy Hartnell, et al. Front Immunol. 2025;16(NA). PMC12571846, F1

Type 1 interferon (T1IFN) signaling during viral infection with black arrows showing signal transduction within the cytosol from Pathogen Recognition Receptors (PRRs) and the Interferon Alpha Receptor (IFNAR) heterodimer complex to the transcription factors and response elements, the blue arrow showing the release and direct effects of T1IFNs and the green pathway showing the release and effects of Interferon Stimulated Genes (ISGs). During a viral infection and viral entry, viral components are detected through various PRRs in the cytosol and the endosome (A). Cytosolic sensing works through the Stimulator of Interferon Genes (STING) and Retinoic acid-Inducible Gene I (RIG-I) pathways, while endosomal sensing functions involve several Toll-Like Receptor (TLR) pathways. These signal through the endoplasmic reticulum to release Interferon Regulatory Factors (IRFs). Binding of IRFs to promoter regions induces the transcription of T1IFNs, such as IFNA and IFNB (B). These T1IFNs are then released into the extracellular space where they exert antiviral effects such as signaling infected cells to die, recruitment and differentiation of immune cells, RNA degradation, and control of inflammatory response (C). All T1IFNs signal through the same IFNAR heterodimer complex, initiating a Signal Transducer and Activator of Transcription (STAT) cascade, ultimately resulting in transcription of various Interferon ISGs through Interferon-Sensitive Response Elements (ISRE) and Gamma-Activated Sites (GAS) promoter regions (D). These ISGs are released into the extracellular space alongside the T1IFNs, further perpetuating the antiviral and inflammatory responses (E). Figures created in BioRender. Hartnell, L. (2025) https://BioRender.com/ua8nw9b

Candidate Homo sapiens genes, from OCR of the figure and alias matching: CGAS, TLR3, TLR9, TLR7, TLR8, MYD88, IFNK, IFNAR2, IFNAR1, TBK1, IRF3, IRF7, IRF5, STAT1, IRF9, STAT2
